vwf (ZFIN:ZDB-GENE-070103-1)
Organism: Danio rerio
Type: Gene Ontology causal activity model

Annotated activities:
- vwf acts causally upstream of or within hemostasis [PMID 21035359]